Organism: Homo sapiens
Source: DisGeNet, disease

Members (3):
1. C1QA, C1QB, C1QC

Category: C1q DEFICIENCY